A drug group

Class:
Neuropsychiatric agent
DG01472  Dopamine agonist
DG01467  Dopamine D1-receptor agonist

This drug group is Mevidalen.
KEGG drug group DG03111

Members:
D11826  Mevidalen (USAN)
D11822  Mevidalen hydroxybenzoate (USAN)
